Chlorpyrifos
Coenagrion puella, Comparative Toxicogenomics Database, MeSH D004390

Chlorpyrifos results in decreased expression of protein:
- HSP70 (PMID 27390895)

Effects on cell and tissue processes:
- Chlorpyrifos results in decreased electron transport chain, in Body Regions (PMID 27390895)
- Chlorpyrifos results in increased negative regulation of adipose tissue development, in Adipose Tissue (PMID 27390895)
- Chlorpyrifos results in increased negative regulation of multicellular organism growth, in Body Regions (PMID 27390895)
